Organism: Homo sapiens
Source: Surfaceome, functional category of intercellular communication
Parent category: transporter

Members (3):
1. CACNA1C, CACNA1G, CACNA1I

Category: calciumchannels